Reaction: H2O + Peptide-thiobenzyl ester <-> Peptide + Benzylthiol (SABIO-RK)
MetaNetX Reaction: MNXR129486

Bacillus lentus: subtilisin (EC 3.4.21.62), P29599.
  - Peptide-thiobenzyl ester + H2O => Benzylthiol + Peptide; rate law Michaelis-Menten; pH 8.6, 25 °C; kcat 1940 ± 180 s^-1, Km(Peptide-thiobenzyl ester) 0.00054 ± 7e-05 M, concentration(Peptide-thiobenzyl ester) 1.5e-05 to 0.003 M, kcat/Km(Peptide-thiobenzyl ester) 3.56e+06 ± 5.4e+05 M^-1 s^-1
  - Peptide-thiobenzyl ester + H2O => Benzylthiol + Peptide
  - H2O + Peptide-thiobenzyl ester => Peptide + Benzylthiol
  - H2O + Peptide-thiobenzyl ester => Benzylthiol + Peptide
  - Peptide-thiobenzyl ester + H2O => Peptide + Benzylthiol